# NEDD4L
Type: protein
Organism: Homo sapiens
Identifier: Q96PU5
Protein name: E3 ubiquitin-protein ligase NEDD4-like

Curated causal relations that act on it:
1. AMPK (complex: PRKAB2, PRKAG1, PRKAA2, PRKAA1, PRKAG3, PRKAG2, PRKAB1) up-regulates the activity of NEDD4L by phosphorylation at Ser795 (VDLKPNGsEIMVTNE).
  Evidence (PMID 21501591; in vitro): The AMP-activated protein kinase (AMPK) down-regulates the inward rectifier K+ channel Kir2.1. Expression of wild type Nedd4-2 or of Nedd4-2S795A lacking an AMPK phosphorylation consensus sequence downregulated Kir2.1 currents. The effect of wild type Nedd4-2 but not of Nedd4-2S795A was significantly augmented by additional coexpression of AMPK.
  Evidence (PMID 21501591; in vitro): Expression of wild type Nedd4-2 or of Nedd4-2S795A lacking an AMPK phosphorylation consensus sequence downregulated Kir2.1 currents. The effect of wild type Nedd4-2 but not of Nedd4-2S795A was significantly augmented by additional coexpression of AMPK.
2. SGK1 (Serine/threonine-protein kinase Sgk1) up-regulates NEDD4L by phosphorylation at Ser342 (SSRLRSCsVTDAVAE).
  Evidence (PMID 11742982; Homo sapiens): Here we show by expression studies in xenopus laevis oocytes that the aldosterone-induced sgk1 kinase interacts with the ubiquitin protein ligase nedd4-2 in a py motif-dependent manner and phosphorylates nedd4-2 on ser444 and, to a lesser extent, ser338. Such phosphorylation reduces the interaction between nedd4-2 and enac, leading to elevated enac cell surface expression.
3. Ub:E2 (complex: E2 conjugating enzyme, Ubiquitin) up-regulates the activity of NEDD4L by ubiquitination.
  Evidence (PMID 34199813; Homo sapiens): The ubiquitination process is mediated sequentially by three classes of enzymes consisting of a Ub-activating enzyme E1, a Ub-conjugating enzyme E2, and a Ub ligase E3. Ub is first activated by E1 in an adenosine 5′-triphosphate (ATP)-dependent manner t
4. PRKACA (cAMP-dependent protein kinase catalytic subunit alpha) down-regulates NEDD4L by phosphorylation at Ser448 (IRRPRSLsSPTVTLS).
  Evidence (PMID 15328345; Homo sapiens): Nedd4-2 was a substrate for phosphorylation by pka in vitro and in cells;three nedd4-2 residues were phosphorylated by pka and were required for camp to inhibit nedd4-2 (relative functional importance ser-327 > ser-221 > thr-246).
5. SGK1 (Serine/threonine-protein kinase Sgk1) down-regulates the activity of NEDD4L by phosphorylation at Thr383 (PSVAYVHtTPGLPSG).
  Evidence (PMID 12911626; in vitro): Site‐directed mutagenesis of the SGK1 phosphorylation sites in the Nedd4‐2 protein (S382A,S468ANedd4‐2) and in the EAAT1 protein (T482AEAAT1, T482DEAAT1) significantly blunts the effect of S422DSGK1. Introduction of a negative charge at the SGK phosphorylation site in the EAAT1 protein leads to a strong stimulation of the carrier, whereas replacement with alanine markedly decreases the EAAT1‐mediated current. These observations suggest that SGK1 exerts its effect not only by phosphorylation of Nedd4‐2 but also by phosphorylation of EAAT1.
  Evidence (PMID 15586017; Homo sapiens; Regulation of localization): The serum and glucocorticoid inducible kinase 1 (SGK1) is induced in the aldosterone sensitive distal nephron (ASDN) where it may stimulate Na reabsorption, partly by inhibiting ubiquitin ligase Nedd4-2-mediated retrieval of epithelial Na+ channel ENaC from the luminal membrane.
6. SGK1 (Serine/threonine-protein kinase Sgk1) down-regulates NEDD4L by phosphorylation at Ser448 (IRRPRSLsSPTVTLS).
  Evidence (PMID 15677482; Homo sapiens): Nedd4-2 function is negatively regulated by phosphorylation via a serum- and glucocorticoid-inducible protein kinase (sgk1), which serves as a mechanism to inhibit the ubiquitination-dependent degradation of enac. Sgk1 catalyzed phosphorylation of hnedd4-2 at ser-468 maintaining hnedd4-2 in an inactive phosphorylated state.
7. SGK3 (Serine/threonine-protein kinase Sgk3) down-regulates the activity of NEDD4L by phosphorylation.
  Evidence (PMID 15496163; Homo sapiens): Moreover, S422DSGK1, SGK1, and SGK3 also phosphorylated Nedd4-2 and thereby inhibited Nedd4-2 binding to its target.